Regulon: PurR regulon
Organism: Serratia proteamaculans 568
Source: RegPrecise 3
Regulator type: Transcription factor
Regulation mode: repressor
Size: 33 genes in 23 operons
Method: comparative genomics reconstruction; positions are relative to the first gene's start codon
Biological process: Purine metabolism
Effector: Hypoxanthine; Guanine
Regulator family: LacI
Regulator locus tag: Spro_2195
Regulog: PurR - Enterobacteriales

Regulated operons:
Operon tsx
  Site: ACGCAATCGATTACCT at -181 (score 5.2)
  tsx (Spro_2072): nucleoside-specific channel-forming protein
Operon purH-purD
  Site: ACGCAAACGTTTTCGC at -179 (score 5.9)
  purH (Spro_0293): phosphoribosylaminoimidazolecarboxamide formyltransferase / IMP cyclohydrolase
  purD (Spro_0292): phosphoribosylamine--glycine ligase
Operon purR
  Site: AGGCAAACGATTAACA at -62 (score 4.3)
  purR (Spro_2195): purine nucleotide synthesis repressor
Operon cvpA-purF-ubiX
  Site: ACGCAAACGTTTACGT at -74 (score 6)
  cvpA (Spro_3329): membrane protein required for colicin V production
  purF (Spro_3328): amidophosphoribosyltransferase
  ubiX (Spro_3327): 3-octaprenyl-4-hydroxybenzoate decarboxylase
Operon purE-purK
  Site: ACGCAACCGTTTTCCT at -108 (score 5.5)
  purE (Spro_1163): phosphoribosylaminoimidazole carboxylase catalytic subunit
  purK (Spro_1162): phosphoribosylaminoimidazole carboxylase ATPase subunit
Operon purA
  Site: AAGCAACCGGTGATTT at -21 (score 4.6)
  purA (Spro_0436): adenylosuccinate synthetase
Operon yhhQ
  Site: GCGTTAACGTTTGCGT at -257 (score 4)
  yhhQ (Spro_0204): conserved inner membrane protein
Operon purM-purN
  Site: TCGCAAACGTTTGCCT at -59 (score 4.9)
  purM (Spro_3524): phosphoribosylformylglycinamidine cyclo-ligase
  purN (Spro_3525): phosphoribosylglycinamide formyltransferase 1
Operon purT
  Site: ACGCAAACGTTTTCGT at -74 (score 6)
  purT (Spro_2805): phosphoribosylglycinamide formyltransferase 2
Operon purL
  Site: ACGCAAACGGTTTCGT at -113 (score 5.9)
  purL (Spro_3654): phosphoribosylformylglycinamidine synthase
Operon guaB-guaA
  Site: AGGCAACCGATTACGC at -78 (score 5.1)
  guaB (Spro_3596): inosine-5'-monophosphate dehydrogenase
  guaA (Spro_3595): GMP synthase
Operon purC
  Site: ACGGTATCGTTTGCGT at -88 (score 4.1)
  purC (Spro_3507): phosphoribosylaminoimidazole-succinocarboxamidesynthase
Operon serA
  Site: GGGCAATCGTTTGTAT at -99 (score 4.1)
  serA (Spro_3923): D-3-phosphoglycerate dehydrogenase
Operon carA-carB
  Site: CCGCAACCGTTTACCA at -240 (score 4.7)
  carA (Spro_0713): carbamoyl-phosphate synthase small subunit
  carB (Spro_0714): carbamoyl-phosphate synthase large subunit
Operon prs
  Site: AAGAAAACGTTTTCGC at -394 (score 5)
  prs (Spro_1986): ribose-phosphate pyrophosphokinase
Operon pyrD
  Site: GGGAAAACGATTGCGT at -110 (score 4.2)
  pyrD (Spro_1740): dihydroorotate dehydrogenase
Operon glyA
  Site: TGCCAATCGTTTGCGT at -135 (score 4)
  glyA (Spro_3638): serine/glycine hydroxymethyltransferase
Operon yjcD
  Site: AAGCAAACGATACCCT at -84 (score 4)
  yjcD (Spro_4431): putative xanthine/uracil permease
Operon pyrB-pyrI
  Site: AGCCAATCGATTGCGA at -268 (score 4)
  pyrB (Spro_0545): aspartate carbamoyltransferase catalytic subunit
  pyrI (Spro_0544): aspartate carbamoyltransferase, regulatory subunit
Operon xanP
  Site: GCGCAACCGTTTGCTT at -70 (score 5.1)
  xanP (Spro_4873): xanthine/uracil permease, NCS2 family
Operon purB
  Site: ACGCAAACGCTTTCCT at 184 (score 5.1)
  purB (Spro_2020): adenylosuccinate lyase
Operon purP
  Site: ACGGAAACGATTGCCG at 87 (score 4)
  purP (Spro_0021): high affinity adenine permease
Operon gcvT-gcvH-gcvP
  Site: AAGGTATCGTTTGCGT at -163 (score 3.8)
  gcvT (Spro_3916): Glycine cleavage system, aminomethyltransferase (EC 2.1.2.10)
  gcvH (Spro_3915): Glycine cleavage system, aminomethyl moiety carrier protein
  gcvP (Spro_3914): Glycine cleavage system, glycine decarboxylating dehydrogenase (EC 1.4.4.2)
